# DsrA regulon

Organism: Escherichia coli K-12 MG1655
Source: RegulonDB 14.5
Regulator type: small RNA
Targets: 10 genes (1 activated, 9 repressed, 0 both)
Sequences: binding site in capitals, flanks in lower case

Regulated transcription units and genes:
- hns: hns, DNA-binding transcriptional dual regulator H-NS
    repressor, site acaatgagcgAAGCACTTAAAAttctgaacaa at 12.5 from the first gene; strong evidence (inferred from expression pattern; site mutation). PMID 10954740, 28470798, 9770507
- lrp: lrp, DNA-binding transcriptional dual regulator Lrp
    repressor, site aataataatgGTAGATAGCAAGAAGCGccctggcaaa at 11.0 from the first gene; strong evidence (inferred from expression pattern; site mutation). PMID 27137887
- rbsDACBZKR: rbsD, D-ribose pyranase; rbsA, ribose ABC transporter ATP binding subunit; rbsC, ribose ABC transporter membrane subunit; rbsB, ribose ABC transporter periplasmic binding protein; rbsZ, small regulatory RNA RbsZ; rbsK, ribokinase; rbsR, DNA-binding transcriptional dual regulator RbsR
    repressor, site aataccattgAAATTCGTTACACCacgcatgaac at 304.5 from the first gene; strong evidence (inferred from direct assay; site mutation; inferred from high throughput direct assay). PMID 26175201
- rpoS: rpoS, RNA polymerase sigma factor RpoS
    activator, site ttgcattttgAAATTCGTTACAAGGGGAAATCcgtaaacccg at -107.5 from the first gene; weak evidence (inferred from expression pattern). PMID 18658123, 20683441, 34210798, 37482259

Encoded by: dsrA
Also called: DsrA; DsrA small regulatory RNA; riboregulator of RpoS and H-NS production
